Receptor: Adam2
Organism: Mus musculus
Protein name: Disintegrin and metalloproteinase domain-containing protein 2

Ligands in cell-cell communication lists:
1. Cd9 (CD9 antigen): listed by Baccin 2020, OmniPath ligrecextra; most lists have ligand and receptor the other way round; membrane ligand; curators' verdict: not expressed; PMID 10518536, 16189514